COACH syndrome
KEGG disease H01001
Category: Congenital malformation

COACH syndrome is a rare autosomal recessive disorder with cerebellar vermis hypoplasia, oligophrenia, ataxia, coloboma, and hepatic fibrosis. The vermis hypoplasia comprises a part of a spectrum of mid-hindbrain malformation called the 'molar tooth sign' that is characteristic to Joubert syndrome.

## Genes
* (COACH1) TMEM67 (transmembrane protein 67)
* (COACH2) CC2D2A (coiled-coil and C2 domain containing 2A)
* (COACH3) RPGRIP1L (RPGRIP1 like)

## Parent group
* Joubert syndrome and related disorders

## Classification
* Human diseases in ICD-11 classification > 20 Developmental anomalies > Multiple developmental anomalies or syndromes > LD20  Syndromes with central nervous system anomalies as a major feature

## Cross-references
* ICD-11: LD20.0Y
* MeSH: C536430
* OMIM: 216360 619111 619113

## References
* Verloes A and Lambotte C. Further delineation of a syndrome of cerebellar vermis hypo/aplasia, oligophrenia, congenital ataxia, coloboma, and hepatic fibrosis. Am J Med Genet 32:227-32 (1989) PMID:2929661
* Gentile M et al. COACH syndrome: report of two brothers with congenital hepatic fibrosis, cerebellar vermis hypoplasia, oligophrenia, ataxia, and mental retardation. PMID:8862632
* Doherty D et al. Mutations in 3 genes (MKS3, CC2D2A and RPGRIP1L) cause COACH syndrome (Joubert syndrome with congenital hepatic fibrosis). J Med Genet 47:8-21 (2010) PMID:19574260 [COACH1-3]
